MRX9 (SGD:S000002185)
Organism: Saccharomyces cerevisiae S288C
Type: Gene Ontology causal activity model

Annotated activities:
- MRX9 has no recorded biological process [GO_REF:0000015]
- MRX9 has no recorded molecular function [GO_REF:0000015]
Other statements:
- MRX9 (located in endoplasmic reticulum) [PMID 26928762]
- MRX9 (located in mitochondrion) [PMID 24769239]